Reaction: H(+) (MNXM1) [side 1] + ADP (MNXM40333) [side 1] + raocyclamide B (MNXM80607) [side 1] + phosphate (MNXM9) [side 1] = ATP (MNXM3) [side 1] + raocyclamide B (MNXM80607) [side 2] + H2O (WATER) [side 1]
Mass and charge balanced. Transport between compartments.
Compounds:
- H(+) (MNXM1; mnx:PROTON), H, charge 1, SMILES [H+]
- ADP (MNXM40333; chebi:456216), C10H12N5O10P2, charge -3, SMILES NC1=NC=NC2=C1N=CN2[C@@H]1O[C@H](COP(=O)([O-])OP(=O)([O-])[O-])[C@@H](O)[C@H]1O
- raocyclamide B (MNXM80607; metacycM:CPD-10399), C27H32N6O6S, charge 0, SMILES CCC(C)C1NC(=O)C2=COC(=N2)C(C)NC(=O)C(CO)NC(=O)C(CC2=CC=CC=C2)NC(=O)C2=CSC1=N2
- phosphate (MNXM9; chebi:43474), HO4P, charge -2, SMILES [H]OP(=O)([O-])[O-]
- ATP (MNXM3; chebi:30616), C10H12N5O13P3, charge -4, SMILES NC1=NC=NC2=C1N=CN2[C@@H]1O[C@H](COP(=O)([O-])OP(=O)([O-])OP(=O)([O-])[O-])[C@@H](O)[C@H]1O
- H2O (WATER; mnx:WATER), H2O, charge 0, SMILES [H]O[H]

The same reaction in each source database:
- ModelSEED: H2O [inside] + ATP [inside] + raocyclamide B [outside] = ADP [inside] + Phosphate [inside] + H+ [inside] + raocyclamide B [inside]

Names: oligopeptide-transporting ATPase; 3.6.3.23-RXN.ce.metaexp.CPD-10399_CPD-10399; ATP phosphohydrolase (oligopeptide-importing); oligopeptide permease
EC numbers: 3.6.3.23 (Transferred entry: 7.4.2.6)
Source identifiers: ModelSEED rxn18620
MetaNetX MNXR174933
